MNXR149174: (S)-N-Methylcoclaurine, NADPH:oxygen oxidoreductase (C-O phenol-coupling)

Reaction: H(+) (MNXM1) + NADP(+) (MNXM5) + guattegaumerine (MNXM7408) + 2 H2O (WATER) = 2 (R)-N-methylcoclaurine (MNXM6558) + O2 (MNXM735438) + NADPH (MNXM738702)
Mass and charge balanced.
Compounds:
- H(+) (MNXM1; mnx:PROTON), H, charge 1, SMILES [H+]
- NADP(+) (MNXM5; chebi:58349), C21H25N7O17P3, charge -3, SMILES NC(=O)C1=CC=C[N+]([C@@H]2O[C@H](COP(=O)([O-])OP(=O)([O-])OC[C@H]3O[C@@H](N4C=NC5=C4N=CN=C5N)[C@H](OP(=O)([O-])[O-])[C@@H]3O)[C@@H](O)[C@H]2O)=C1
- guattegaumerine (MNXM7408; chebi:5568), C36H40N2O6, charge 0, SMILES COC1=CC2=C(C=C1O)[C@@H](CC1=CC=C(OC3=C(O)C=CC(C[C@@H]4C5=CC(O)=C(OC)C=C5CCN4C)=C3)C=C1)N(C)CC2
- H2O (WATER; mnx:WATER), H2O, charge 0, SMILES [H]O[H]
- (R)-N-methylcoclaurine (MNXM6558; chebi:57755), C18H22NO3, charge 1, SMILES COC1=CC2=C(C=C1O)[C@@H](CC1=CC=C(O)C=C1)[NH+](C)CC2
- O2 (MNXM735438; chebi:15379), O2, charge 0, SMILES O=O
- NADPH (MNXM738702; chebi:57783), C21H26N7O17P3, charge -4, SMILES NC(=O)C1=CN([C@@H]2O[C@H](COP(=O)([O-])OP(=O)([O-])OC[C@H]3O[C@@H](N4C=NC5=C4N=CN=C5N)[C@H](OP(=O)([O-])[O-])[C@@H]3O)[C@@H](O)[C@H]2O)C=CC1
EC numbers: 1.14.21.3 (Transferred entry: 1.14.19.66)

The same reaction in each source database:
- ModelSEED rxn03530 ((S)-N-Methylcoclaurine, NADPH:oxygen oxidoreductase (C-O phenol-coupling); (S)-N-Methylcoclaurine, NADPH:oxygen oxidoreductase (C-O; R05215; phenol-coupling)): NADPH + O2 + H+ + 2 (R)-N-Methylcoclaurine = 2 H2O + NADP + Guattegaumerine
- ModelSEED rxn25082 (RXN-8702.v; (S)-N-Methylcoclaurine, NADPH:oxygen oxidoreductase (C-O; (S)-N-Methylcoclaurine, NADPH:oxygen oxidoreductase (C-O phenol-coupling); phenol-coupling)): NADPH + O2 + H+ + 2 (R)-N-Methylcoclaurine = 2 H2O + NADP + Guattegaumerine
